Candidate Homo sapiens genes, from OCR of the figure and alias matching: MYC, RBMS3, NFIB, STAT3, NCOR1, ZBTB20, EGR3, FBXL7, RAD54B, MIR21, EGR4, ECT2, EGR1, TFAP2A, MSH2, SMARCC1, SP1, NCOA2, VMP1, CREB1

Caption: STAT3, hsa-mir-21 and their regulatory targets are represented by nodes, while regulatory relationships among these are represented by edges. hsa-mir-21 is represented by white diamond. Genes are color according to their biological function. Green edges link hsa-mir-21 to its precursor MIR21 and related gene VMP1. Grey edges represent TF: target relationships, magenta edges represent hsa-mir-21:target relationships. Shape of the nodes denotes expression status of genes from the meta-analysis of gene expression profiles in NSCLC. Downward oriented triangles denote downregulation, while those pointing up denote upregulation. Circles denote no significant differential expression. Size of the nodes corresponds to its centrality, measured by network betweenness. Red node highlight signifies putative TFs.
Paper: STAT3 pathway regulates lung-derived brain metastasis initiating cell capacity through miR-21 activation. Mohini Singh, et al. Oncotarget. 2015 Sep 29;6(29):27461-27477. PMC4695002, Figure 6
Pathway figure: STAT3 pathway regulates lung-derived brain metastasis initiating cell capacity through miR-21 activation
